gliotoxin/aspirochlorine biosynthesis peptide synthetase
KEGG ortholog K22118
Symbol: GLIP, ACLP
EC: 6.3.2.-

[Functional classification]
- KEGG Orthology (KO) > Not Included in Pathway or Brite > Unclassified: metabolism > Enzymes with EC numbers

[References]
- Gardiner DM and Howlett BJ. Bioinformatic and expression analysis of the putative gliotoxin biosynthetic gene cluster of Aspergillus fumigatus. FEMS Microbiol Lett 248:241-8 (2005) PMID:15979823
- Chankhamjon P et al. Biosynthesis of the halogenated mycotoxin aspirochlorine in koji mold involves a cryptic amino acid conversion. Angew Chem Int Ed Engl 53:13409-13 (2014) PMID:25302411
